Coenzyme A biosynthesis in Cereibacter sphaeroides (strain KD131 / KCTC 12085) (Rhodobacter sphaeroides)

Class: Cofactor biosynthesis

Sub-pathway: CoA from (R)-pantothenate
Step 1 of 5: Type III pantothenate kinase, gene coaX (RSKD131_0846), UniProt B9KQX9, EC 2.7.1.33
  (R)-pantothenate + ATP = (R)-4'-phosphopantothenate + ADP + H(+) [RHEA:16373]
  Cofactors: NH4(+), K(+)
  Location: Cytoplasm
  Evidence for the pathway: by sequence model
